MNXR156100: 3 hydroxyacyl CoA dehydratase 3 hydroxy 9Z hexadecenyl CoA

Reaction: S 3 hydroxy 9Z hexadecenyl CoA = (E)-hexadec-2-enoyl-CoA + H2O
Not balanced or not checked.
Compounds:
- S 3 hydroxy 9Z hexadecenyl CoA (MNXM1091799; biggM:3hhdccoa)
- (E)-hexadec-2-enoyl-CoA (MNXM1093111; biggM:hd2coa)
- H2O (WATER; mnx:WATER), H2O, charge 0, SMILES [H]O[H]

The same reaction in each source database:
- BiGG ECOAH26 (3 hydroxyacyl CoA dehydratase 3 hydroxy 9Z hexadecenyl CoA): H2O H2O + (E)-hexadec-2-enoyl-CoA = S  3 hydroxy  9Z  hexadecenyl CoA
